Pathway: S-adenosylmethioninamine biosynthesis
Organism: Clostridium tetani (strain Massachusetts / E88)

Class: Amine and polyamine biosynthesis

Sub-pathway: S-adenosylmethioninamine from S-adenosyl-L-methionine
Step 1 of 1: S-adenosylmethionine decarboxylase proenzyme, gene speH (CTC_01312), UniProt Q895G3, EC 4.1.1.50
  S-adenosyl-L-methionine + H(+) = S-adenosyl 3-(methylsulfanyl)propylamine + CO2 [RHEA:15981]
  Cofactors: pyruvate
  Evidence for the pathway: by sequence model
